Complex: Phosphatidylinositol transporter complex
Organism: Saccharomyces cerevisiae S288C
Complex Portal accession: CPX-2148
Also called: PDR16 complex
Assembly: Homodimer

Phosphatidylinositol transfer homodimer a lipid droplet-associated protein that inhibits lipid mobilization from these particles. May assist in shuttling sterols or their intermediates, between membranes or, alternatively, between sterol biosynthetic enzymes or complexes. Required for the resistance of yeast cells to azole antifungals.

Properties: Binding of phosphatidylinositol (PI) may destabilize the homodimer causing a conversion to the monomer, possibly with PI still bound.

Gene Ontology: phosphatidylinositol transporter complex (GO:1902556); phosphatidylinositol transfer activity (GO:0008526); lipid droplet (GO:0005811); phosphatidylinositol binding (GO:0035091); sterol binding (GO:0032934)

Components:
1. PDR16 (Phosphatidylinositol transfer protein PDR16, UniProt P53860), 2 copies

PDB structures: 4FMM, 4J7P, 4M8Z, 4J7Q
Evidence: physical interaction evidence used in manual assertion (ECO:0000353); intact:EBI-8517707
References: PMID 24403601